Organism: Bos taurus
Type: enzyme
General function: Involved in calcium ion binding
Specific function: May play a role in the structural integrity of cartilage via its interaction with other extracellular matrix proteins such as the collagens and fibronectin. Can mediate the interaction of chondrocytes with the cartilage extracellular matrix through interaction with cell surface integrin receptors. Could play a role in the pathogenesis of osteoarthritis. Potent suppressor of apoptosis in both primary chondrocytes and transformed cells. Suppresses apoptosis by blocking the activation of caspase-3 and by inducing the IAP family of survival proteins (BIRC3, BIRC2, BIRC5 and XIAP). Essential for maintaining a vascular smooth muscle cells (VSMCs) contractile/differentiated phenotype under physiological and pathological stimuli. Maintains this phenotype of VSMCs by interacting with ITGA7 (By similarity).

Associated metabolites:
Calcium; Chondroitin sulfate; Chondroitin; Heparan sulfate; Zinc; Heparin; Sulfate

Protein: Cartilage oligomeric matrix protein (gene COMP, UniProt P35445, BMDBP01345)